A KEGG ortholog group

[Pathways]
- Ras signaling pathway (map04014)
- Chemokine signaling pathway (map04062)
- Hormone signaling (map04081)
- Neuroactive ligand signaling (map04082)
- PI3K-Akt signaling pathway (map04151)
- Apelin signaling pathway (map04371)
- Circadian entrainment (map04713)
- Retrograde endocannabinoid signaling (map04723)
- Glutamatergic synapse (map04724)
- Cholinergic synapse (map04725)
- Serotonergic synapse (map04726)
- GABAergic synapse (map04727)
- Dopaminergic synapse (map04728)
- map04900 (map04900)
- Relaxin signaling pathway (map04926)
- Morphine addiction (map05032)
- Alcoholism (map05034)
- Human cytomegalovirus infection (map05163)
- Kaposi sarcoma-associated herpesvirus infection (map05167)
- Human immunodeficiency virus 1 infection (map05170)
- Pathways in cancer (map05200)

[Functional classification]
- KEGG Orthology (KO) > Brite Hierarchies > Protein families: signaling and cellular processes > Exosome
- KEGG Orthology (KO) > Brite Hierarchies > Protein families: signaling and cellular processes > GTP-binding proteins
- Exosome > Exosomal proteins > Exosomal proteins of haemopoietic cells  (B-cell, T-cell, DC-cell, reticulocyte, and mast cell)
- GTP-binding proteins > Heterotrimeric G-proteins > Gamma Subunits > Gamma [OT]

Name of this ortholog: guanine nucleotide-binding protein G(I)/G(S)/G(O) subunit gamma-5
KEGG ortholog K04542
Symbol: GNG5

[Genes in model organisms]
- Homo sapiens (human): GNG5
- Mus musculus (house mouse): Gng5c, Gm3785, Gng5
- Rattus norvegicus (rat): Gng5-ps3, Gng5
- Danio rerio (zebrafish): si:ch211-286b5.5, gng5

[References]
- Williams CJ et al. G protein gene expression during mouse oocyte growth and maturation, and preimplantation embryo development. PMID:8858601
